# Tek
Organism: Mus musculus
Protein name: Angiopoietin-1 receptor

Ligands in cell-cell communication lists:
Angpt1 (Angiopoietin-1): listed by Baccin 2020, Cain 2020, CellChatDB v2, CellTalkDB, ConnectomeDB2025, Ding 2016, LIANA mouse consensus, NicheNet v1, Skelly 2018, Yuzwa 2016; ANGPT signalling; secreted signaling; secreted ligand; curators' verdict: correct; PMID 20651738, 28396439, 8980223, 12427764, 8980224, 9723709
Angpt2 (Angiopoietin-2): listed by Baccin 2020, Cain 2020, CellChatDB v2, CellTalkDB, ConnectomeDB2025, Ding 2016, LIANA mouse consensus, NicheNet v1, Skelly 2018, Yuzwa 2016; ANGPT signalling; secreted signaling; secreted ligand; curators' verdict: correct; PMID 20651738, 9204896, 9723709
Angpt4 (Angiopoietin-4): listed by Baccin 2020, Cain 2020, CellTalkDB, ConnectomeDB2025, Ding 2016, LIANA mouse consensus, NicheNet v1, Skelly 2018, Yuzwa 2016; inferred from the human pair; secreted ligand; curators' verdict: correct; PMID 10051567, 15284220
Angptl1 (Angiopoietin-related protein 1): listed by Baccin 2020, Cain 2020, CellTalkDB, ConnectomeDB2025, Ding 2016, LIANA mouse consensus, NicheNet v1, Skelly 2018, Yuzwa 2016; inferred from the human pair; secreted ligand; curators' verdict: incorrect; PMID 10051567
App (Amyloid-beta precursor protein): listed by NicheNet v1; predicted
Pik3cb (Phosphatidylinositol 4,5-bisphosphate 3-kinase catalytic subunit beta isoform): listed by NicheNet v1; predicted
Proc (Vitamin K-dependent protein C): listed by LIANA mouse consensus
Ptprc (Receptor-type tyrosine-protein phosphatase C): listed by NicheNet v1; predicted
Svep1 (Sushi, von Willebrand factor type A, EGF and pentraxin domain-containing protein 1): listed by ConnectomeDB2025; inferred from the human pair; PMID 37097004